N-(Aminomethyl)urea (cpd03818) in ModelSEED biochemistry

formula C2H8N3O, charge 1, mass 90.0; SMILES NC(=O)NC[NH3+]; InChIKey CKLDBLDTILPFHV-UHFFFAOYSA-O

Synonyms: (azaniumylmethyl)urea; (carbamoylamino)methanaminium; N-(azaniumylmethyl)urea

KEGG C06383; MetaCyc CPD-14174; ChEBI 57431

Formed in:
- 2 H+ + N-(Carboxyaminomethyl)urea => CO2 + N-(Aminomethyl)urea (rxn03507, EC 3.5.3.21)
Consumed in:
- H2O + N-(Aminomethyl)urea <=> NH3 + N-(Hydroxymethyl)urea (rxn03508, EC 3.5.3.21)